# S-adenosyl-L-methionine:hydroxystrychnine O-methyltransferase
KEGG reaction R13339

## Equation
10-Hydroxystrychnine + S-Adenosyl-L-methionine <=> beta-Colubrine + S-Adenosyl-L-homocysteine

## Compounds
  S-Adenosyl-L-methionine (C00019, C15H22N6O5S)
  S-Adenosyl-L-homocysteine (C00021, C14H20N6O5S)
  10-Hydroxystrychnine (C22929, C21H22N2O3)
  beta-Colubrine (C22930, C22H24N2O3)

## Substrate-product pairs
  10-Hydroxystrychnine / beta-Colubrine (RC00392)

## Pathways
  Indole alkaloid biosynthesis (map00901)
  Metabolic pathways (map01100)
  Biosynthesis of secondary metabolites (map01110)

## Enzymes
  hydroxystrychnine O-methyltransferase (EC 2.1.1.397)

## Orthologs
  hydroxystrychnine O-methyltransferase (OMT, K27787)

## References
  Hong B et al. Biosynthesis of strychnine. Nature 607:617-622 (2022) PMID:35794473
